citral
Pelophylax nigromaculatus, Comparative Toxicogenomics Database, MeSH C007076

Effects on cell and tissue processes:
- citral results in decreased positive regulation of neuronal action potential, in Sciatic Nerve (PMID 26038703)
